Organism: Homo sapiens

Regulation collected from pathway and interaction resources:
GSK3B (Glycogen synthase kinase-3 beta) activates [this gene product] [PhosphoSite, REACH, RLIMS-P, SIGNOR, Sparser, iPTMnet; PMID 25238393, 31013770]
CDK5 (Cyclin-dependent kinase 5) acts on [this gene product] [PhosphoSite, REACH; PMID 31013770]
GTF2I (General transcription factor II-I) activates [this gene product] [SIGNOR; PMID 21282467]
Signalling regulators without a cited paper, each inhibits [this gene product]: NR2F2 [Wang]
CREB1 (Cyclic AMP-responsive element-binding protein 1) induces transcription of [this gene product] [ExTRI, GEREDB, NTNU.Curated; PMID 17955499]
EPAS1 (Endothelial PAS domain-containing protein 1) induces transcription of [this gene product] [TRRUST, DoRothEA confidence D; PMID 23991099]
hsa-miR-10a-5p targets the mRNA of [this gene product] [miRTarBase, miRecords; PMID 19074828]
hsa-miR-362-3p targets the mRNA of [this gene product] [miRTarBase; PMID 23280316]
hsa-miR-423-5p targets the mRNA of [this gene product] [miRTarBase; PMID 34017372]
Phosphorylation at Ser155 by GSK3B [PhosphoSite, REACH, RLIMS-P, SIGNOR, Sparser; PMID 25238393]; CDK5 [PhosphoSite, REACH; PMID 31013770]
Phosphorylation at Ser222 by CDK5 [PhosphoSite, REACH; PMID 31013770]
Phosphorylation at Thr230 by GSK3B [PhosphoSite, REACH, RLIMS-P, SIGNOR, Sparser; PMID 25238393]
Binding partners, no direction known: BRCA1 [HPRD, SPIKE; PMID 14502648, 16713569]; RELA [SPIKE; PMID 20936779]; USF1 [BioGRID, HINT, HPRD, IntAct, SPIKE; PMID 18817855, 17353931, 19303849, 33961781, 8576131, 9053857, 17145710]; [this gene product] [HINT, HPRD; PMID 17353931, 37690682, 8576131, 9070273]

Intercellular roles and location: intracellular
NetPath pathways: Inhibitor of differentiation (ID)

Target: USF2
Identifier: Q15853
Protein name: Upstream stimulatory factor 2